Relations of Homo sapiens IGBP1P4 in Comparative Toxicogenomics Database, through Pathway Commons

IGBP1P4 is affected by aristolochic acid A [PMID 33212167].